NtrC regulon
Geobacter sulfurreducens PCA, RegPrecise 3

Biological process: Nitrogen assimilation
Effector: Phosphorylated NtrB, signal histidine kinase
Regulator family: Fis
Regulator locus tag: GSU1003
Regulog: NtrC - Desulfuromonadales
Regulator type: Transcription factor
Regulation mode: activator (repressor)
Size: 10 genes in 5 operons
Method: comparative genomics reconstruction; positions are relative to the first gene's start codon

Regulated operons:
- glnB-glnA. Sites: TGCCTGATAATTGTGCT at -266 (score 4.4); TGCTCATTTGGTATGCA at -253 (score 4.1). Genes: glnB (GSU1836): Nitrogen regulatory protein P-II; glnA (GSU1835): Glutamine synthetase type I (EC 6.3.1.2).
- nifEN. Site: TGCATAAAAAATGAGCA at -215 (score 5.1). Genes: nifEN (GSU2806): Nitrogenase FeMo-cofactor scaffold and assembly protein.
- nifR-ntrB-ntrC. Site: TGCCTAAATTTTAAGCA at -41 (score 5.2). Genes: nifR (GSU1005): Predicted oxidoreductase, FAD binding; ntrB (GSU1004): Nitrogen regulation protein NR(II) (EC 2.7.3.-); ntrC (GSU1003): Nitrogen regulation protein NR(I), Fis family.
- gdhA. Sites: TGCCGATAAATCAGGCA at -151 (score 4.8); TGCACAGTTTTGGTGCA at -110 (score 4.5); TGCATAAAATGCAGGCA at -88 (score 4.8). Genes: gdhA (GSU1305): NADP-specific glutamate dehydrogenase (EC 1.4.1.4).
- Gmet_0693-glnK1-amtB. Site: TGCATAAATAATGGGCA at -329 (score 5.3). Genes: Gmet_0693 (GSU0938): Conserved hypothetical protein; glnK1 (GSU0939): Nitrogen regulatory protein P-II; amtB (GSU0940): Ammonium transporter.
